An enzyme

Reaction:
- 2 reduced ferredoxin [iron-sulfur] cluster + NAD+ + H+ + Na+[side 1] = 2 oxidized ferredoxin [iron-sulfur] cluster + NADH + Na+[side 2]

Substrates:
- reduced ferredoxin [iron-sulfur] cluster; NAD+; H+; Na+[side 1]

Products:
- oxidized ferredoxin [iron-sulfur] cluster; NADH; Na+[side 2]

The enzyme described above: ferredoxin---NAD+ oxidoreductase (Na+-transporting)
EC 7.2.1.2
Class: Translocases > Catalysing the translocation of inorganic cations > Linked to oxidoreductase reactions
Systematic name: ferredoxin:NAD+ oxidoreductase (Na+-transporting)
Also called: Rnf complex (ambiguous); Na+-translocating ferredoxin:NAD+ oxidoreductase

Comment:
- This iron-sulfur and flavin-containing electron transport complex, isolated from the bacterium Acetobacterium woodii, couples the energy from reduction of NAD+ by ferredoxin to pumping sodium ions out of the cell, generating a gradient across the cytoplasmic membrane.

Orthologs:
- H+/Na+-translocating ferredoxin:NAD+ oxidoreductase subunit C (rnfC, K03615): E. coli rsxC
- H+/Na+-translocating ferredoxin:NAD+ oxidoreductase subunit B (rnfB, K03616): E. coli rsxB
- H+/Na+-translocating ferredoxin:NAD+ oxidoreductase subunit D (rnfD, K03614): E. coli rsxD

History:
- EC 7.2.1.2 created 2015 as EC 1.18.1.8, transferred 2018 to EC 7.2.1.2

References:
- Biegel E et al. Genetic, immunological and biochemical evidence for a Rnf complex in the acetogen Acetobacterium woodii. Environ Microbiol 11:1438-43 (2009) PMID:19222539
- Biegel E and Muller V. Bacterial Na+-translocating ferredoxin:NAD+ oxidoreductase. Proc Natl Acad Sci U S A 107:18138-42 (2010) PMID:20921383
- Hess V et al. The ferredoxin:NAD+ oxidoreductase (Rnf) from the acetogen Acetobacterium woodii  requires Na+ and is reversibly coupled to the membrane potential. J Biol Chem 288:31496-502 (2013) PMID:24045950
